Relations of Homo sapiens 1,4-butanediammonium in Recon X, through Pathway Commons
These relations were computed from reaction records, so a cited paper may support only one of the underlying steps.

1,4-butanediammonium is produced from 4-ammoniobutanal [PMID 6403048, 12072962, 15795708, 17006978]; N(1)-acetylspermidinium(2+) [PMID 9359869, 11454677]; agmatinium(2+) [PMID 11804860, 11914032, 15028567, 15465778]; ammonium [PMID 6403048, 12072962, 15795708, 17006978]; hydrogen peroxide [PMID 6403048, 12072962, 15795708, 17006978]; ornithine [PMID 2317811].
1,4-butanediammonium is used to produce 4-ammoniobutanal [PMID 6403048, 9119395, 12072962, 15795708, 17006978]; 5'-S-methyl-5'-thioadenosine [PMID 2069720, 8343131]; N-acetylputrescinium [PMID 12803540]; ammonium [PMID 6403048, 9119395, 12072962, 15795708, 17006978]; coenzyme A(4-) [PMID 12803540]; hydrogen peroxide [PMID 6403048, 9119395, 12072962, 15795708, 17006978]; spermidine(3+) [PMID 2069720, 8343131].
1,4-butanediammonium reacts with S-adenosylmethioninaminium [PMID 2069720, 8343131]; acetyl-CoA(4-) [PMID 12803540].